Pathway figure: Schematic model illustrating the mechanism by which NIBAN2 promotes GSCs maintenance and glioblastoma progression
Paper: NIBAN2/FLII/RREB1 Axis Drives Glioma Stem Cell Malignancy via TLR3 Pathway Activation. Liang liang Shi, et al. Adv Sci (Weinh). 2026 May;13(26). PMC13159147, F11
Possible Homo sapiens genes, matched automatically to the figure's text: NIBAN2, FLII, RREB1, CD44, SOX2, NANOG

Caption: Schematic model illustrating the mechanism by which NIBAN2 promotes GSCs maintenance and glioblastoma progression. NIBAN2, highly expressed in glioma stem‐like cells (GSCs), assembles with FLII and transcription factor RREB1 to form a nuclear complex. This complex transcriptionally activates stemness‐associated genes (e.g., CD44, NANOG) and metabolic enzymes (e.g., LDHA), thereby sustaining both transcriptional and metabolic stemness programs. Moreover, RREB1 further enhances NIBAN2 expression, establishing a positive feedback loop. Concurrently, NIBAN2 activates the TLR4/NF‐κB pathway, promoting inflammatory signaling and glioma malignancy. Pharmacological co‐inhibition of NIBAN2 and LDHA elicits a synthetic lethality effect in NIBAN2‐high glioma models, highlighting a potential therapeutic strategy targeting metabolic vulnerability in glioblastoma
